Peptidoglycan biosynthesis in Escherichia coli O1:K1 / APEC

Class: Cell wall biogenesis

Member: Phospho-N-acetylmuramoyl-pentapeptide-transferase, gene mraY (Ecok1_00780), UniProt A1A7D2, EC 2.7.8.13
  UDP-N-acetyl-alpha-D-muramoyl-L-alanyl-gamma-D-glutamyl-meso-2,6-diaminopimeloyl-D-alanyl-D-alanine + di-trans,octa-cis-undecaprenyl phosphate = di-trans,octa-cis-undecaprenyl diphospho-N-acetyl-alpha-D-muramoyl-L-alanyl-D-glutamyl-meso-2,6-diaminopimeloyl-D-alanyl-D-alanine + UMP [RHEA:28386]
  Cofactors: Mg(2+)
  Location: Cell inner membrane; Multi-pass membrane protein
  Function: Catalyzes the initial step of the lipid cycle reactions in the biosynthesis of the cell wall peptidoglycan: transfers peptidoglycan precursor phospho-MurNAc-pentapeptide from UDP-MurNAc-pentapeptide onto the lipid carrier undecaprenyl phosphate, yielding undecaprenyl-pyrophosphoryl-MurNAc-pentapeptide, known as lipid I.
  Evidence for the pathway: by sequence model
Member: Biosynthetic peptidoglycan transglycosylase, gene mtgA (Ecok1_32050), UniProt A1AGA9, EC 2.4.99.28
  [GlcNAc-(1->4)-Mur2Ac(oyl-L-Ala-gamma-D-Glu-L-Lys-D-Ala-D-Ala)](n)-di-trans,octa-cis-undecaprenyl diphosphate + beta-D-GlcNAc-(1->4)-Mur2Ac(oyl-L-Ala-gamma-D-Glu-L-Lys-D-Ala-D-Ala)-di-trans,octa-cis-undecaprenyl diphosphate = [GlcNAc-(1->4)-Mur2Ac(oyl-L-Ala-gamma-D-Glu-L-Lys-D-Ala-D-Ala)](n+1)-di-trans,octa-cis-undecaprenyl diphosphate + di-trans,octa-cis-undecaprenyl diphosphate + H(+) [RHEA:23708]
  Location: Cell inner membrane; Single-pass membrane protein
  Function: Peptidoglycan polymerase that catalyzes glycan chain elongation from lipid-linked precursors.
  Evidence for the pathway: by sequence model
Member: UDP-N-acetylglucosamine 1-carboxyvinyltransferase, gene murA (Ecok1_31870), UniProt A1AG91, EC 2.5.1.7
  phosphoenolpyruvate + UDP-N-acetyl-alpha-D-glucosamine = UDP-N-acetyl-3-O-(1-carboxyvinyl)-alpha-D-glucosamine + phosphate [RHEA:18681]
  Location: Cytoplasm
  Evidence for the pathway: by sequence model
Member: UDP-N-acetylmuramate--L-alanine ligase, gene murC (Ecok1_00820), UniProt A1A7D6, EC 6.3.2.8
  UDP-N-acetyl-alpha-D-muramate + L-alanine + ATP = UDP-N-acetyl-alpha-D-muramoyl-L-alanine + ADP + phosphate + H(+) [RHEA:23372]
  Location: Cytoplasm
  Evidence for the pathway: by sequence model
Member: UDP-N-acetylglucosamine--N-acetylmuramyl-(pentapeptide) pyrophosphoryl-undecaprenol N-acetylglucosamine transferase, gene murG (Ecok1_00810), UniProt A1A7D5, EC 2.4.1.227
  di-trans,octa-cis-undecaprenyl diphospho-N-acetyl-alpha-D-muramoyl-L-alanyl-D-glutamyl-meso-2,6-diaminopimeloyl-D-alanyl-D-alanine + UDP-N-acetyl-alpha-D-glucosamine = di-trans,octa-cis-undecaprenyl diphospho-[N-acetyl-alpha-D-glucosaminyl-(1->4)]-N-acetyl-alpha-D-muramoyl-L-alanyl-D-glutamyl-meso-2,6-diaminopimeloyl-D-alanyl-D-alanine + UDP + H(+) [RHEA:31227]
  Location: Cell inner membrane; Peripheral membrane protein; Cytoplasmic side
  Evidence for the pathway: by sequence model
